One subsystem of Koduru2022 - Lactobacillus casei subsp. casei ATCC 393 (BioModels MODEL2210190001), a genome-scale metabolic model of Lacticaseibacillus casei: 8 reactions and 8 genes.

reaction | equation | compartment | EC | gene rule | PMID
4-aminobutanoate:2-oxoglutarate aminotransferase | 4-Aminobutanoate + 2-Oxoglutarate => L-Glutamate + Succinic semialdehyde | cytoplasm | 2.6.1.19 | COBRAProtein41 | -
alcohol dehydrogenase (Isobutanol) | Isobutyric acid + Nicotinamide adenine dinucleotide <=> H+ + Isobutyraldehyde + Nicotinamide adenine dinucleotide - reduced | cytoplasm | 1.1.1.1 | COBRAProtein44 | -
3-hydroxyisobutyrate dehydrogenase | 3-Hydroxy-2-methylpropanoate + Nicotinamide adenine dinucleotide => 2-Methyl-3-oxopropanoate + H+ + Nicotinamide adenine dinucleotide - reduced | cytoplasm | 1.1.1.31 | COBRAProtein339 or COBRAProtein340 | -
2 oxoisovalerate dehydrogenase acylating 4 methyl 2 oxopentaoate | 4-Methyl-2-oxopentanoate + Coenzyme A + Nicotinamide adenine dinucleotide <=> CO2 + Isovaleryl-CoA + Nicotinamide adenine dinucleotide - reduced | cytoplasm | 1.2.1.25 | COBRAProtein58 and COBRAProtein57 and COBRAProtein59 and COBRAProtein60 | -
2 oxoisovalerate dehydrogenase acylating 3 methyl 2 oxobutanoate | 3-Methyl-2-oxobutanoate + Coenzyme A + Nicotinamide adenine dinucleotide <=> CO2 + Isobutyryl_CoA + Nicotinamide adenine dinucleotide - reduced | cytoplasm | 1.2.1.25 | COBRAProtein58 and COBRAProtein57 and COBRAProtein59 and COBRAProtein60 | -
2 oxoisovalerate dehydrogenase acylating 3 methyl 2 oxopentanoate | (S)-3-Methyl-2-oxopentanoate + Coenzyme A + Nicotinamide adenine dinucleotide <=> 2 Methylbutanoyl CoA + CO2 + Nicotinamide adenine dinucleotide - reduced | cytoplasm | 1.2.1.25 | COBRAProtein58 and COBRAProtein57 and COBRAProtein59 and COBRAProtein60 | -
3-hydroxyisobutyrate dehydrogenase | 3-Hydroxyisobutyrate + Nicotinamide adenine dinucleotide => H+ + (S)-Methylmalonate semialdehyde + Nicotinamide adenine dinucleotide - reduced | cytoplasm | 1.1.1.31 | COBRAProtein339 | -
4-methyl-2-oxopentanoate decarboxylase | 4-Methyl-2-oxopentanoate + H+ => 3-methylbutanal + CO2 | cytoplasm | 4.1.1.72 | - | -

Genes: COBRAProtein41, COBRAProtein44, COBRAProtein339, COBRAProtein340, COBRAProtein58, COBRAProtein57, COBRAProtein59, COBRAProtein60

Subsystem: Valine, leucine and isoleucine degradation